Reaction: H2O + t-Butyloxycarbonyl-Val-Leu-Lys-7-amino-4-methylcoumarin <-> t-Butyloxycarbonyl-Val-Leu-Lys + 7-Amino-4-methylcoumarin (SABIO-RK)

Plasmodium falciparum: Cysteine endopeptidases (EC 3.4.22), Q9N6S8. Source: Characterization of native and recombinant falcipain-2, a principal trophozoite cysteine protease and essential hemoglobinase of Plasmodium falciparum (PMID 10887194).
  H2O + t-Butyloxycarbonyl-Val-Leu-Lys-7-amino-4-methylcoumarin => t-Butyloxycarbonyl-Val-Leu-Lys + 7-Amino-4-methylcoumarin; tissue trophozoite; pH 5.5, 37 °C; concentration(unknown compound) 6e-10 to 7e-10 M, kcat 0.133 s^-1, Km(t-Butyloxycarbonyl-Val-Leu-Lys-7-amino-4-methylcoumarin) 1.73e-06 M, kcat/Km(t-Butyloxycarbonyl-Val-Leu-Lys-7-amino-4-methylcoumarin) 7.69e+04 M^-1 s^-1
  H2O + t-Butyloxycarbonyl-Val-Leu-Lys-7-amino-4-methylcoumarin => t-Butyloxycarbonyl-Val-Leu-Lys + 7-Amino-4-methylcoumarin; tissue trophozoite; recombinant; pH 5.5, 37 °C; kcat 0.167 s^-1, Km(t-Butyloxycarbonyl-Val-Leu-Lys-7-amino-4-methylcoumarin) 3.36e-06 M, concentration(unknown compound) 1.4e-09 M, kcat/Km(t-Butyloxycarbonyl-Val-Leu-Lys-7-amino-4-methylcoumarin) 4.97e+04 M^-1 s^-1